Ortholog: Orthonairovirus RNA-dependent RNA polymerase L
KEGG ortholog K25347
Symbol: L
EC: 2.7.7.48, 3.4.19.12

[Pathways]
  Viral replication (map03240)
  Virion - Lassa virus and SFTS virus (map03273)

[Functional classification]
  KEGG Orthology (KO) > Brite Hierarchies > Viral protein families > Viral proteins
  Enzymes > 2. Transferases > 2.7  Transferring phosphorus-containing groups > 2.7.7  Nucleotidyltransferases > 2.7.7.48  RNA-directed RNA polymerase
  Enzymes > 3. Hydrolases > 3.4  Acting on peptide bonds (peptidases) > 3.4.19  Omega peptidases > 3.4.19.12  ubiquitinyl hydrolase 1
  Viral proteins > -ssRNA viruses > Crimean-Congo hemorrhagic fever virus (Crimean-Congo hemorrhagic fever orthonairovirus)

[Cross-references]
  GO: 0003968 0004843

[References]
  Kinsella E et al. Sequence determination of the Crimean-Congo hemorrhagic fever virus L segment. Virology 321:23-8 (2004) PMID:15033561
  Frias-Staheli N et al. Ovarian tumor domain-containing viral proteases evade ubiquitin- and ISG15-dependent innate immune responses. Cell Host Microbe 2:404-16 (2007) PMID:18078692
